Organism: Escherichia coli O157:H7 (strain EC4115 / EHEC)

Sub-pathway: glycine from L-threonine
Step 1 of 2: L-threonine 3-dehydrogenase, gene tdh (ECH74115_4989), UniProt B5YWB7, EC 1.1.1.103
  L-threonine + NAD(+) = (2S)-2-amino-3-oxobutanoate + NADH + H(+) [RHEA:13161]
  Cofactors: Zn(2+)
  Location: Cytoplasm
  Function: Catalyzes the NAD(+)-dependent oxidation of L-threonine to 2-amino-3-ketobutyrate.
  Evidence for the pathway: by sequence model

Pathway: L-threonine degradation via oxydo-reductase pathway (amino-acid degradation) in Escherichia coli O157:H7 (strain EC4115 / EHEC).
